# TBX3 (T-box transcription factor 3)

Organism: Homo sapiens
Source: TRRUST v2
Content: regulatory links found by sentence-based text mining and checked by hand

Repressed targets (2):
- CDKN2A (cyclin dependent kinase inhibitor 2A): PMID 15300007, 20624445
- CDKN1A (cyclin dependent kinase inhibitor 1A): PMID 20624445
